MNXR193671: reaction in the MetaNetX namespace

Reaction: norfluorocurarine (MNXM1132731) + 2 H(+) (MNXM1) + O2 (MNXM735438) + 2 NADPH (MNXM738702) = Wieland-Gumlich aldehyde (MNXM1132732) + 2 NADP(+) (MNXM5) + H2O (WATER)
Mass and charge balanced.

The same reaction in each source database:
- MetaCyc RXN-22115: norfluorocurarine + dioxygen + 2 NADPH + 2 H+ => Wieland-Gumlich aldehyde + H2O + 2 NADP+
